TGM1: pathway-derived functional interactions
Reactome functional interaction network. Organism: Homo sapiens.

TGM1 acts on [catalysis, same complex, shared input] EVPL, IVL, PPL.
TGM1 is acted on by [catalysis] CASP14, TGM5.
TGM1 is acted on by [expression control] HOXA7, RARA, RARB, RARG.
TGM1 is functionally linked, without direction, to [same complex, shared input] CDSN, CSTA, LCE1A, LCE3D, LORICRIN, PI3, RPTN, SPRR1A, SPRR1B, SPRR2A, SPRR2B, SPRR2D, SPRR2E, SPRR2F, SPRR2G, SPRR3, TCHH.